Automatic matches of the figure's words to Homo sapiens gene names (unchecked): GRB2, PTEN, ELK1, MYC, CDK4

Caption: Schematic diagram showing select signaling pathways in melanoma. With activating BRAF mutations present in 50% of melanoma tumors and NRAS mutations present in approximately 20%, the MAP kinase pathway (RAS-RAF-MEK-ERK) plays an important role in the majority of melanomas. However, other pathways also can contribute to pathogenesis and resistance to BRAF and MEK inhibition, such as activation of the PI3K pathway and signaling through COT and CDK4
Paper: The Rapid Emergence of Novel Therapeutics in Advanced Malignant Melanoma. Lijo John, et al. Dermatol Ther (Heidelb). 2015 Sep;5(3):151-169. PMC4580658, F1
Pathway figure: Schematic diagram showing select signaling pathways in melanoma
